L-arginyl-[peptidyl-carrier protein] (cpd42990) in ModelSEED biochemistry

Formed in:
- ATP + L-Arginine + holo-[peptidyl-carrier protein] <=> PPi + AMP + L-arginyl-[peptidyl-carrier protein] (rxn55267)
- (L-arginyl)adenylate + holo-[peptidyl-carrier protein] <=> AMP + H+ + L-arginyl-[peptidyl-carrier protein] (rxn55268)